Type: complex
Organism: Homo sapiens

Curated causal relations that act on it:
- POLG (DNA polymerase subunit gamma-1) is a component of [this complex].
  Evidence (PMID 19837034; in vitro): Here, we report a crystal structure of human DNA Pol gamma holoenzyme. The holoenzyme is a heterotrimer containing one Pol gammaA subunit and a dimeric Pol gammaB subunit.
- POLG2 (DNA polymerase subunit gamma-2) is a component of [this complex].
  Evidence (PMID 19837034; in vitro): Here, we report a crystal structure of human DNA Pol gamma holoenzyme. The holoenzyme is a heterotrimer containing one Pol gammaA subunit and a dimeric Pol gammaB subunit.

Regulated entity: DNA polymerase gamma
Identifier: SIGNOR-C378
Members: POLG, POLG2